(17Z)-hexacosenoyl-CoA + sphinganine = N-[(17Z)-hexacosenoyl]dihydrosphingosine + CoA + H(+)
Rhea reaction RHEA:36671

Left side:
- (17Z)-hexacosenoyl-CoA [(17Z)-hexacosenoyl-CoA(4−)]: CHEBI:74134; formula C47H80N7O17P3S, charge -4; SMILES CCCCCCCC/C=C\CCCCCCCCCCCCCCCC(=O)SCCNC(=O)CCNC(=O)[C@H](O)C(C)(C)COP(=O)([O-])OP(=O)([O-])OC[C@H]1O[C@@H](n2cnc3c(N)ncnc32)[C@H](O)[C@@H]1OP(=O)([O-])[O-]
- sphinganine [sphinganine(1+)]: CHEBI:57817; formula C18H40NO2, charge 1; SMILES CCCCCCCCCCCCCCC[C@@H](O)[C@@H]([NH3+])CO
Right side:
- N-[(17Z)-hexacosenoyl]dihydrosphingosine [N-[(17Z)-hexacosenoyl]sphinganine]: CHEBI:74132; formula C44H87NO3, charge 0; SMILES CCCCCCCC/C=C\CCCCCCCCCCCCCCCC(=O)N[C@@H](CO)[C@H](O)CCCCCCCCCCCCCCC
- CoA [coenzyme A(4−)]: CHEBI:57287; formula C21H32N7O16P3S, charge -4; SMILES CC(C)(COP(=O)([O-])OP(=O)([O-])OC[C@H]1O[C@@H](n2cnc3c(N)ncnc32)[C@H](O)[C@@H]1OP(=O)([O-])[O-])[C@@H](O)C(=O)NCCC(=O)NCCS
- H(+) [hydron]: CHEBI:15378; formula H, charge 1; SMILES [H+]
Reaction SMILES (left to right): CCCCCCCC/C=C\CCCCCCCCCCCCCCCC(=O)SCCNC(=O)CCNC(=O)[C@H](O)C(C)(C)COP(=O)([O-])OP(=O)([O-])OC[C@H]1O[C@@H](N2C=NC3=C2N=CN=C3N)[C@H](O)[C@@H]1OP(=O)([O-])[O-].CCCCCCCCCCCCCCC[C@@H](O)[C@@H]([NH3+])CO>>CCCCCCCC/C=C\CCCCCCCCCCCCCCCC(=O)N[C@@H](CO)[C@H](O)CCCCCCCCCCCCCCC.CC(C)(COP(=O)([O-])OP(=O)([O-])OC[C@H]1O[C@@H](N2C=NC3=C2N=CN=C3N)[C@H](O)[C@@H]1OP(=O)([O-])[O-])[C@@H](O)C(=O)NCCC(=O)NCCS.[H+]
Status: approved, chemically balanced.
Specific form of: hexacosenoyl-CoA + sphinganine = N-hexacosenoylsphinganine + CoA + H(+) (RHEA:36719)

Literature: PMID:18165233
